PHC1 (Homo sapiens): relations recorded in Comparative Toxicogenomics Database
Pathway Commons computed the links between genes from records about chemicals. Many just mean that two genes share a chemical or a treatment in the cited papers.

PHC1 has its expression controlled by NOG [PMID 27188386].
PHC1 has its state changed by OGA.
PHC1 is affected by Aflatoxin B2 alpha [PMID 30157460]; CGP 52608 [PMID 28238834]; Delta(9)-tetrahydrocannabinol [PMID 29691375]; FR900359 [PMID 37730182]; acrylamide [PMID 32763439]; aflatoxin B1 [PMID 21641981, 27153756, 30157460]; all-trans-retinoic acid [PMID 16168501, 16604517, 33167477]; aristolochic acid A [PMID 33212167]; atrazine [PMID 22378314]; benzo[a]pyrene [PMID 27901495, 30157460]; butanal [PMID 26079696]; cadmium atom [PMID 35301059]; copper(II) sulfate [PMID 19549813]; coumarin [PMID 35688186]; dicrotophos [PMID 28302478]; dorsomorphin [PMID 27188386]; entinostat [PMID 26272509, 27188386]; enzyme inhibitor [PMID 23301498]; ethyl methanesulfonate [PMID 23649840]; hydralazine [PMID 17183730]; methyl methanesulfonate [PMID 23649840]; paracetamol [PMID 22230336]; pentanal [PMID 26079696]; potassium chromate [PMID 22714537]; sodium arsenite [PMID 34032870].
PHC1 is affected by sunitinib [PMID 31533062]; valproic acid [PMID 17183730, 23179753].
PHC1 is in a complex with RORA.